# 2-keto-3-deoxy-L-rhamnonate aldolase (rhmA, b2245, UniProt P76469); also called KDR aldolase, 2-dehydro-3-deoxyrhamnonate aldolase, 2-keto-3-deoxy acid sugar aldolase

Organism: Escherichia coli K-12 MG1655
EC: 4.1.2.53
General function: Involved in carbon-carbon lyase activity
Specific function: Catalyzes the reversible retro-aldol cleavage of 2-keto- 3-deoxy-L-rhamnonate (KDR) to pyruvate and lactaldehyde. 2-keto-3- deoxy-L-mannonate, 2-keto-3-deoxy-L-lyxonate and 4-hydroxy-2- ketoheptane-1,7-dioate (HKHD) are also reasonably good substrates, although 2-keto-3-deoxy-L-rhamnonate is likely to be the physiological substrate

## Pathways
Fructose and mannose metabolism (ec00051); Microbial metabolism in diverse environments (ec01120)

## Metabolites
(S)-Lactaldehyde; 2-Dehydro-3-deoxy-L-rhamnonate; D-Lactaldehyde; Lactaldehyde; Pyruvic acid

## Gene Ontology
Function: carbon-carbon lyase activity; catalytic activity; lyase activity
Process: cellular aromatic compound metabolic process; cellular metabolic process; metabolic process

## References
PMID 9278503, PMID 16738553, PMID 18754693, PMID 18754683, PMID 12454498, PMID 9205837